FAM118A (Homo sapiens): relations recorded in Comparative Toxicogenomics Database
Gene-to-gene relations here were derived automatically, often by joining two papers through a shared chemical. They need not mean that one gene acts on the other.

FAM118A has its state changed by OGA.
FAM118A is affected by FR900359 [PMID 37730182]; aflatoxin B1 [PMID 30157460]; benzo[a]pyrene [PMID 27901495]; cisplatin [PMID 27392435]; diazinon [PMID 22964155]; doxorubicin [PMID 29803840]; enzyme inhibitor [PMID 23301498]; fonofos [PMID 22847954]; methotrexate [PMID 24449571]; paracetamol [PMID 22230336]; parathion [PMID 22847954]; sunitinib [PMID 31533062]; terbufos [PMID 22847954]; valproic acid [PMID 23179753, 28001369].